SynGO synapse annotation of Caprin1
GO-CAM causal activity model. Organism: Rattus norvegicus.
Rationale: Figure 3A: Rat hippocampal slices (top and middle) or cultured hippocampal neurons (bottom) were immunostained with anti-RNG105 antibody (green) and costained with anti-RPS6, anti-PSD-95, or anti-staufen antibodies. 25/9/2017 Pim - Literal: "Quantitative analysis revealed that ~88% of the RNG105-localizing granules were associated with ribosomes. Second, some RNG105-localizing granules (~9%) were accumulated near the postsynaptic sites stained with anti-PSD-95 antibody (Fig. 3A), which may be consistent with the previous report that some proportion of polyribosomes is localized near postsynapses". Experimental description: Rat hippocampal slices or cultured hippocampal neurons
Gene products: Caprin1

Annotated activities:
1. activity of Caprin1 [PMID 15858068]
   occurs in: postsynapse (part of glutamatergic synapse (part of hippocampal formation)) [PMID 15858068]